Phosphatidylethanolamine biosynthesis in Burkholderia orbicola (strain AU 1054)

Class: Phospholipid metabolism

Sub-pathway: phosphatidylethanolamine from CDP-diacylglycerol
Step 2 of 2: Phosphatidylserine decarboxylase proenzyme, gene psd (Bcen_1651), UniProt Q1BV00, EC 4.1.1.65
  a 1,2-diacyl-sn-glycero-3-phospho-L-serine + H(+) = a 1,2-diacyl-sn-glycero-3-phosphoethanolamine + CO2 [RHEA:20828]
  Cofactors: pyruvate
  Location: Cell membrane; Peripheral membrane protein
  Function: Catalyzes the formation of phosphatidylethanolamine (PtdEtn) from phosphatidylserine (PtdSer).
  Evidence for the pathway: by sequence model
